EC 1.4.2.2: nicotine dehydrogenase

Reaction catalysed:
- (S)-nicotine + 2 Fe(III)-[cytochrome c] = N-methylmyosmine + 2 Fe(II)-[cytochrome c] + 2 H(+)
Comments:
- The enzyme, characterized from the bacterium Pseudomonas putida S16, contains an FAD cofactor and belongs to the flavin-containing amine oxidase family.
- The enzyme from this bacterium is specific for the c-type cytochrome CycN.
- The product undergoes spontaneous hydrolysis to form pseudooxynicotine.
Class: Oxidoreductases (EC 1.-.-.-) > Acting on the CH-NH2 group of donors (EC 1.4.-.-) > With a cytochrome as acceptor (EC 1.4.2.-)
Rhea reactions: (S)-nicotine + 2 Fe(III)-[cytochrome c] = N-methylmyosmine + 2 Fe(II)-[cytochrome c] + 2 H(+) (RHEA:73655)
Cofactors recorded on its proteins: FAD (1)
Pathways recorded on its proteins:
- Alkaloid degradation; nicotine degradation (1)

Swiss-Prot proteins (1 in 1 organisms):
- Pseudomonas putida (strain DSM 28022 / S16): nicA2 (F8G0P2)
